Pathway figure: Schematic representation of intracellular pathways implicated in the regulation of cholesterol homeostasis and inflammatory response in human macrophages by IL-6
Paper: Interleukin-6 Protects Human Macrophages from Cellular Cholesterol Accumulation and Attenuates the Proinflammatory Response. Eric Frisdal, et al. J Biol Chem. 2011 Sep 2;286(35):30926-30936. PMC3162452, F7
Candidate Homo sapiens genes, from OCR of the figure and alias matching: ABCA1, STAT3, JAK2

Caption: Schematic representation of intracellular pathways implicated in the regulation of cholesterol homeostasis and inflammatory response in human macrophages by IL-6. In lipid-loaded human macrophages secreting high amounts of IL-6, the autocrine action of IL-6 induces ABCA1 gene expression and enhances ABCA1-mediated efflux of cholesterol derived from ingestion of either modified lipoproteins () or apoptotic cells () through activation of the Jak-2/Stat3 pathway, thereby reducing foam cell formation and accumulation of cytotoxic free cholesterol, respectively. Moreover, IL-6 induces the expression of PPARδ, TG2, c-mer proto-oncogene-tyrosine kinase (MERTK), and THBS1 and enhances the clearance of apoptotic cells by human macrophages phagocytes (). Finally stimulation of human macrophages by IL-6 led to an attenuation of the proinflammatory response () by the increase of IL-4 and IL-10 secretion and the reduction of that of IL-1β. Elevation of secreted IL-10 amounts upon IL-6 stimulation may contribute to maintain Stat3 activation and then to abolish the repression operated by induction of SOCS3 expression. It is of note that the interaction of apoAI with ABCA1 was previously reported to activate the Jak-2/Stat3 pathway () and to participate to the establishment of the anti-inflammatory response in human macrophages (, ). Taken together, the autocrine action of IL-6 on lipid-laden human macrophages constitutes a survival response by protecting from lipid accumulation and by attenuating the proinflammatory response. FC, free cholesterol; EC, esterified cholesterol; AC, apoptotic cells.
